Reaction: ADP-alpha-D-glucose + beta-D-glucose = alpha,alpha-trehalose + H(+) + ADP
Mass and charge balanced.
Compounds:
- ADP-alpha-D-glucose (MNXM1105977; chebi:57498), C16H23N5O15P2, charge -2, SMILES NC1=NC=NC2=C1N=CN2[C@@H]1O[C@H](COP(=O)([O-])OP(=O)([O-])O[C@H]2O[C@H](CO)[C@@H](O)[C@H](O)[C@H]2O)[C@@H](O)[C@H]1O
- beta-D-glucose (MNXM1364060; chebi:15903), C6H12O6, charge 0, SMILES OC[C@H]1O[C@@H](O)[C@H](O)[C@@H](O)[C@@H]1O
- alpha,alpha-trehalose (MNXM1364185; chebi:16551), C12H22O11, charge 0, SMILES OC[C@H]1O[C@H](O[C@H]2O[C@H](CO)[C@@H](O)[C@H](O)[C@H]2O)[C@H](O)[C@@H](O)[C@@H]1O
- H(+) (MNXM1; mnx:PROTON), H, charge 1, SMILES [H+]
- ADP (MNXM40333; chebi:456216), C10H12N5O10P2, charge -3, SMILES NC1=NC=NC2=C1N=CN2[C@@H]1O[C@H](COP(=O)([O-])OP(=O)([O-])[O-])[C@@H](O)[C@H]1O

The same reaction in each source database:
- ModelSEED: beta-D-Glucose + ADPglucose = ADP + TRHL

Names: ADP-glucose: D-glucose 1-alpha-D-glucosyltransferase; R08946; alpha,alpha-trehalose synthase
EC numbers: 2.4.1.245 (alpha,alpha-trehalose synthase)
Source identifiers: ModelSEED rxn15876
MetaNetX MNXR173616
